Relations of Homo sapiens TPD52 in Comparative Toxicogenomics Database, through Pathway Commons
This database curates links between chemicals and genes. Its gene-to-gene pairs are inferred by rule, often only because both genes are linked to the same chemical, so the cited papers may not show a direct effect.

TPD52 has its expression controlled by NOG [PMID 27188386].
TPD52 has its state changed by AQP7 [PMID 11972053, 32406909]; AQP9 [PMID 11972053, 19341753, 32406909]; AS3MT [PMID 28537708, 32406909]; CTSL [PMID 23968587, 32406909]; GSTO1 [PMID 16930657, 32406909]; PNP [PMID 12928150, 19248796, 32406909]; SLCO1B1 [PMID 16479312, 32406909].
TPD52 is affected by 17beta-hydroxy-5alpha-androstan-3-one [PMID 29581250]; 2-nitrofluorene [PMID 21873647]; 4-(N-nitrosomethylamino)-1-(3-pyridyl)butan-1-one [PMID 21873647]; Arsenic Trioxide [PMID 20458559, 22521957]; CGP 52608 [PMID 28238834]; Clonidine [PMID 21873647]; Copper [PMID 20971185]; D-mannitol [PMID 21873647]; Enterolactone [PMID 19167446]; FR900359 [PMID 37730182]; N(alpha)-methyl-L-tryptophan [PMID 31054353]; Vincristine [PMID 23649840]; aflatoxin B1 [PMID 21873647, 27153756]; all-trans-retinoic acid [PMID 23724009]; alpha phellandrene [PMID 25075043]; aristolochic acid A [PMID 33212167]; arsenite(3-) [PMID 32406909]; benzo[a]pyrene [PMID 21873647, 33278487]; benzo[a]pyrene diol epoxide I [PMID 20416286]; caffeine [PMID 35688186]; calcitriol [PMID 26485663]; cisplatin [PMID 27392435]; copper(II) sulfate [PMID 19549813]; coumestrol [PMID 19167446]; cyclophosphamide [PMID 21873647].
TPD52 is affected by cyclosporin A [PMID 25562108]; diclofenac [PMID 21873647]; dorsomorphin [PMID 27188386]; doxorubicin [PMID 29803840]; entinostat [PMID 27188386]; enzalutamide [PMID 29581250]; ethyl methanesulfonate [PMID 23649840]; formaldehyde [PMID 23649840]; ivermectin [PMID 32959892]; medroxyprogesterone acetate [PMID 18497975]; methapyrilene [PMID 21873647]; methyl methanesulfonate [PMID 23649840]; methylmercury chloride [PMID 28001369]; nickel sulfate [PMID 16780908, 22714537]; nifedipine [PMID 21873647]; paclitaxel [PMID 19682730]; phenobarbital [PMID 19482888, 21873647]; phenylmercury acetate [PMID 26272509, 27188386]; phorbol 13-acetate 12-myristate [PMID 21873647]; piperonyl butoxide [PMID 21873647]; pirinixic acid [PMID 21873647]; potassium chromate [PMID 22714537]; sunitinib [PMID 31533062]; thimerosal [PMID 27188386]; tolbutamide [PMID 21873647].
TPD52 is affected by trichostatin A [PMID 24935251, 26272509, 27188386]; valproic acid [PMID 15901671, 17292431, 23179753, 25979313, 26272509, 27188386 and 1 more]; vorinostat [PMID 26272509, 27188386].
TPD52 is in a complex with G3BP1; RORA.